MNXR202666: reaction in the MetaNetX namespace

Reaction: (2S)-2-hydroxy-2-methylpentanenitrile (MNXM1379831) = pentan-2-one (MNXM4768) + hydrogen cyanide (MNXM727657)
Mass and charge balanced.
Compounds:
- (2S)-2-hydroxy-2-methylpentanenitrile (MNXM1379831; chebi:197344), C6H11NO, charge 0, SMILES CCC[C@](C)(O)C#N
- pentan-2-one (MNXM4768; chebi:16472), C5H10O, charge 0, SMILES CCCC(C)=O
- hydrogen cyanide (MNXM727657; chebi:18407), CHN, charge 0, SMILES [H]C#N

The same reaction in each source database:
- Rhea 77471: pentan-2-one + hydrogen cyanide = (2S)-2-hydroxy-2-methylpentanenitrile
